# SLC24A5
Organism: Homo sapiens
Identifier: Q71RS6
Protein name: Sodium/potassium/calcium exchanger 5

Regulation collected from pathway and interaction resources:
1. AR (Androgen receptor) regulates transcription of SLC24A5 [HTRIdb; PMID 20610535]

Intercellular roles and location: intracellular, receptor, transmembrane, transporter